An enzyme

Reaction
  (1) (6aS,11aS)-3,6a,9-trihydroxy-2-prenylpterocarpan + [reduced NADPH---hemoprotein reductase] + O2 = glyceollin II + [oxidized NADPH---hemoprotein reductase] + 2 H2O
  (2) (6aS,11aS)-3,6a,9-trihydroxy-2-prenylpterocarpan + [reduced NADPH---hemoprotein reductase] + O2 = glyceollin III + [oxidized NADPH---hemoprotein reductase] + 2 H2O
  (3) (6aS,11aS)-3,6a,9-trihydroxy-4-prenylpterocarpan + [reduced NADPH---hemoprotein reductase] + O2 = glyceollin I + [oxidized NADPH---hemoprotein reductase] + 2 H2O

Reactions in KEGG
  Glyceocarpin + [Reduced NADPH---hemoprotein reductase] + Oxygen <=> Glyceollin + [Oxidized NADPH---hemoprotein reductase] + 2 H2O (R07356)
  4-Glyceollidin + [Reduced NADPH---hemoprotein reductase] + Oxygen <=> Glyceollin + [Oxidized NADPH---hemoprotein reductase] + 2 H2O (R07357)
  Glyceocarpin + [Reduced NADPH---hemoprotein reductase] + Oxygen <=> (-)-Glyceollin II + [Oxidized NADPH---hemoprotein reductase] + 2 H2O (R07195)
  Glyceocarpin + [Reduced NADPH---hemoprotein reductase] + Oxygen <=> Glyceollin III + [Oxidized NADPH---hemoprotein reductase] + 2 H2O (R07196)
  4-Glyceollidin + [Reduced NADPH---hemoprotein reductase] + Oxygen <=> (-)-Glyceollin I + [Oxidized NADPH---hemoprotein reductase] + 2 H2O (R07197)

Substrates
  (6aS,11aS)-3,6a,9-trihydroxy-2-prenylpterocarpan; [reduced NADPH---hemoprotein reductase]; O2; (6aS,11aS)-3,6a,9-trihydroxy-4-prenylpterocarpan

Products
  glyceollin II; [oxidized NADPH---hemoprotein reductase]; H2O; glyceollin III; glyceollin I

Pathways
  Isoflavonoid biosynthesis (map00943)
  Biosynthesis of secondary metabolites (map01110)

The enzyme described above: glyceollin synthase
EC 1.14.14.135
Class: Oxidoreductases > Acting on paired donors, with incorporation or reduction of molecular oxygen > With reduced flavin or flavoprotein as one donor, and incorporation of one atom of oxygen into the other donor
Systematic name: (6aS,11aS)-3,6a,9-trihydroxy-2-prenylpterocarpan,[reduced NADPH---hemoprotein reductase]:oxygen oxidoreductase (cyclizing)
Also called: dimethylallyl-3,6a,9-trihydroxypterocarpan cyclase

Comment
  A cytochrome P-450 (heme-thiolate) protein purified from soybean.

History
  EC 1.14.14.135 created 2004 as EC 1.14.13.85, transferred 2018 to EC 1.14.14.135

References
  Welle R and Grisebach H. Induction of phytoalexin synthesis in soybean: enzymatic cyclization of prenylated pterocarpans to glyceollin isomers. Arch Biochem Biophys 263:191-8 (1988) PMID:3369863
